Target: MFSD6
Organism: Homo sapiens
Identifier: Q6ZSS7
Protein name: Major facilitator superfamily domain-containing protein 6

Regulation collected from pathway and interaction resources:
1. E2F4 (Transcription factor E2F4) regulates transcription of MFSD6 [HTRIdb; PMID 17531812]
2. FOXP3 (Forkhead box protein P3) regulates transcription of MFSD6 [HTRIdb; PMID 20554955]

Intercellular roles and location: cell surface, intracellular, transmembrane